Organism: Blochmanniella pennsylvanica (strain BPEN)

Sub-pathway: precorrin-2 from uroporphyrinogen III
Step 1 of 1: Siroheme synthase, gene cysG (BPEN_166), UniProt Q493N1, EC 2.1.1.107, 1.3.1.76, 4.99.1.4
  uroporphyrinogen III + 2 S-adenosyl-L-methionine = precorrin-2 + 2 S-adenosyl-L-homocysteine + H(+) [RHEA:32459]
  precorrin-2 + NAD(+) = sirohydrochlorin + NADH + 2 H(+) [RHEA:15613]
  siroheme + 2 H(+) = sirohydrochlorin + Fe(2+) [RHEA:24360]
  Evidence for the pathway: by sequence model

Sub-pathway: sirohydrochlorin from precorrin-2
Step 1 of 1: Siroheme synthase, gene cysG (BPEN_166), UniProt Q493N1, EC 2.1.1.107, 1.3.1.76, 4.99.1.4
  uroporphyrinogen III + 2 S-adenosyl-L-methionine = precorrin-2 + 2 S-adenosyl-L-homocysteine + H(+) [RHEA:32459]
  precorrin-2 + NAD(+) = sirohydrochlorin + NADH + 2 H(+) [RHEA:15613]
  siroheme + 2 H(+) = sirohydrochlorin + Fe(2+) [RHEA:24360]
  Function: Multifunctional enzyme that catalyzes the SAM-dependent methylations of uroporphyrinogen III at position C-2 and C-7 to form precorrin-2 via precorrin-1. Then it catalyzes the NAD-dependent ring dehydrogenation of precorrin-2 to yield sirohydrochlorin. Finally, it catalyzes the ferrochelation of sirohydrochlorin to yield siroheme.
  Evidence for the pathway: by sequence model

Pathway: adenosylcobalamin biosynthesis (cofactor biosynthesis) in Blochmanniella pennsylvanica (strain BPEN).
